A human signalling or metabolic network element (an asterisk marks a variant)

Definition:
EBNA3C -> (CCND+CDK4/6) -> RB1 // E2F

Steps:
1) EBNA3C (EBNA6) activates (CCND+CDK4/6) ((CCND1, CCND2, CCND3)+(CDK4, CDK6)).
2) (CCND+CDK4/6) acts upstream of RB1.
3) RB1 has lost its interaction with E2F (E2F1, E2F2, E2F3).

Perturbants:
K19458 (EBNA3C)  EBNA6; EBV nuclear antigen 6

Genes:
CCND1; cyclin D1 (GeneID 595)
CCND2; cyclin D2 (GeneID 894)
CCND3; cyclin D3 (GeneID 896)
CDK4; cyclin dependent kinase 4 (GeneID 1019)
CDK6; cyclin dependent kinase 6 (GeneID 1021)
RB1; RB transcriptional corepressor 1 (GeneID 5925)
E2F1; E2F transcription factor 1 (GeneID 1869)
E2F2; E2F transcription factor 2 (GeneID 1870)
E2F3; E2F transcription factor 3 (GeneID 1871)

Name of this network: EBV EBNA3C to cell cycle G1/S
KEGG network element N00483, Homo sapiens
Type: Pathogen

Network maps:
Epstein-Barr virus (EBV) (nt06165)

Pathways:
Epstein-Barr virus infection (hsa05169)

Diseases:
Burkitt lymphoma (H00008)
Hodgkin lymphoma (H00007)
Nasopharyngeal cancer (H00054)

References:
Saha A and Robertson ES. Epstein-Barr virus-associated B-cell lymphomas: pathogenesis and clinical outcomes. Clin Cancer Res 17:3056-63 (2011) doi:10.1158/1078-0432.CCR-10-2578
Saha A et al. Epstein-Barr virus nuclear antigen 3C facilitates G1-S transition by stabilizing and enhancing the function of cyclin D1. PLoS Pathog 7:e1001275 (2011) doi:10.1371/journal.ppat.1001275
